Regulator: MMP13
Type: protein
Organism: Homo sapiens
Identifier: P45452
Protein name: Collagenase 3

Targets:
MMP13 up-regulates ECM_disassembly (phenotype) (indirect). PMID 17318226
MMP13 down-regulates ECM (stimulus) (indirect). PMID 17318226
MMP13 destabilizes COL2A1 by cleavage at Gly906. PMID 8609233
MMP13 destabilizes F12 by cleavage at Gly376. PMID 10930399
MMP13 destabilizes FGA by cleavage at Ala20, Leu442. PMID 10930399
MMP13 destabilizes FGB by cleavage at Arg124. PMID 10930399
MMP13 destabilizes FGG by cleavage at Tyr27. PMID 10930399